Automatic matches of the figure's words to Homo sapiens gene names (unchecked): MSX1, FOXI1, ZIC1
Automatic matches of the figure's words to Mus musculus gene names (unchecked): Msx1, Foxi1, Zic1

Caption: During gastrulation, early, high BMP levels activate several NB-specifying genes and low BMP levels, controlled by the secretion of BMP antagonists, allow the expression of neural genes (e.g., SoxB1 transcription factors). The NB-specifying genes interact with each other to promote (black arrows) the formation of the NB zone, and they repress (red bars) the expression of neural genes. Indicated are the various interactions, described in the text, that result in the separation of the NB zone into the neural crest and the pre-placodal ectoderm (PPE). Contributing to this separation are several signaling pathways. Later, high levels of BMP promote an epidermal fate, but this pathway must be attenuated to produce neural crest and PPE. An FGF pulse is required for PPE formation. Wnt postitively regulates neural crest formation and represses PPE formation.
Paper: Transcriptional regulation of cranial sensory placode development. Sally A. Moody, et al. Curr Top Dev Biol. ;111:301-350. PMC4425424, F3
Pathway figure: Transcriptional regulation of cranial sensory placode development
